MNXR173929: 10-deoxysarpagine,NADPH:oxygen oxidoreductase (10-hydroxylating)

Reaction: NAD(P) (MNXM137) + sarpagine (MNXM735630) + H2O (WATER) = NAD(P)H (MNXM162231) + 10-deoxysarpagine (MNXM732383) + O2 (MNXM735438)
Not balanced or not checked.
EC numbers: 1.14.13.91 (Transferred entry: 1.14.14.136)

The same reaction in each source database:
- ModelSEED rxn17103 (10-deoxysarpagine,NADPH:oxygen oxidoreductase (10-hydroxylating); 1.14.13.91-RXN.c; DOSH; deoxysarpagine hydroxylase): O2 + H+ + Sarpagan-17-ol + NADH-P-OR-NOP = H2O + Sarpagine + NAD-P-OR-NOP
- ModelSEED rxn17105 (10-deoxysarpagine,NADPH:oxygen oxidoreductase (10-hydroxylating); 1.14.13.91-RXN.v; DOSH; deoxysarpagine hydroxylase): O2 + H+ + Sarpagan-17-ol + NADH-P-OR-NOP = H2O + Sarpagine + NAD-P-OR-NOP
